Regulated operon: yhzC
Organism: Bacillus subtilis 168
Source: DBTBS 4.1

Genes
Genes Synonyms Direction Genome position Function COG ID
yhzC
- 1116583..1116816

 

Operon evidence: Genome analysis
Reference: Van Sinderen D, et al. (1994)

Promoters

No Data

Terminator

Terminator sequence Absolute position Position from stop codon Free energy [kcal/mol] Downstream of
AATAAGCCAATCCTTCAAGGATTGGCTTTTTATTATCCGTT
     >>>>>>>>>   <<<<<<<<<
1116562..1116582
1..21
-15.7
yhzC
